BY367451 (MGI:MGI:1891412)
Organism: Mus musculus
Type: Gene Ontology causal activity model

Other statements:
- BY367451 (located in cytoplasm) [direct assay: PMID 10888605]